Compound: Heliosupine
KEGG compound C10319
Also called: 7-Angelyl-9-echimidinylheliotridine

[Properties]
* Formula: C20H31NO7
* Exact mass: 397.2101
* Mol weight: 397.46

[Classification]
* Phytochemical compounds > Alkaloids > Alkaloids derived from ornithine > Pyrrolizidine alkaloids

[Cross-references]
* CAS: 32728-78-2
* PubChem: 12505
* KNApSAcK: C00002088
* NIKKAJI: J1.577F
